# FucR - Bacteroidaceae

Organism: Bacteroidaceae
Source: RegPrecise 3
Regulator type: Transcription factor
Regulation mode: repressor
Genomes: Bacteroides thetaiotaomicron VPI-5482 (6 genes); Bacteroides fragilis NCTC 9343 (6 genes); Bacteroides ovatus ATCC 8483 (6 genes); Bacteroides vulgatus ATCC 8482 (3 genes); Bacteroides dorei DSM 17855 (3 genes); Bacteroides plebeius DSM 17135 (5 genes); Bacteroides cellulosilyticus DSM 14838 (1 genes)
Most common sites: CTTTGCATCGGGACAGTTCAGCACAG, CTTTGCAACAGCATAGCTCAGCACAG, CTGTGTGTCAGCACAGGTCAGCATAG, CTTTGTATCATGATAGTTCAGCATAG, CTTTGCATCAGCATAGTTCAGCATAG, CTTTGTGTCAGGATAGTTCAGCACAG

Regulated gene orthologs, most conserved first:
- fucR (Transcriptional regulator of fucose utilization, GntR family): 7 of 7 genomes (BT1272, BF0210, BACOVA_03849, BVU_1374, BACDOR_02265, BACPLE_02898, BACCELL_04988)
- fucI (L-fucose isomerase (EC 5.3.1.25)): 6 of 7 genomes (BT1273, BF0211, BACOVA_03850, BVU_1373, BACDOR_02264, BACPLE_02897)
- fucP (L-fucose permease): 6 of 7 genomes (BT1277, BF0215, BACOVA_03854, BVU_1372, BACDOR_02263, BACPLE_02894)
- fucA (L-fuculose phosphate aldolase (EC 4.1.2.17)): 4 of 7 genomes (BT1274, BF0213, BACOVA_03851, BACPLE_02896)
- fucK (L-fuculokinase (EC 2.7.1.51)): 4 of 7 genomes (BT1275, BF0214, BACOVA_03852, BACPLE_02895)
- fucU (Possible alternative L-fucose mutarotase): 2 of 7 genomes (BT1276, BACOVA_03853)
- fucO (Lactaldehyde reductase (EC 1.1.1.77)): 1 of 7 genomes (BF0212)

Biological process: Fucose utilization
Effector: Fucose
Regulator family: GntR/Others
